Protoporphyrin-IX biosynthesis in Thiobacillus denitrificans (strain ATCC 25259 / T1)

Class: Porphyrin-containing compound metabolism

Sub-pathway: 5-aminolevulinate from L-glutamyl-tRNA(Glu)
Step 1 of 2: Glutamyl-tRNA reductase, gene hemA (Tbd_2492), UniProt Q3SG11, EC 1.2.1.70
  (S)-4-amino-5-oxopentanoate + tRNA(Glu) + NADP(+) = L-glutamyl-tRNA(Glu) + NADPH + H(+) [RHEA:12344]
  Evidence for the pathway: by sequence model
Step 2 of 2: Glutamate-1-semialdehyde 2,1-aminomutase, gene hemL (Tbd_2557), UniProt Q3SFU6, EC 5.4.3.8
  (S)-4-amino-5-oxopentanoate = 5-aminolevulinate [RHEA:14265]
  Cofactors: pyridoxal 5'-phosphate
  Location: Cytoplasm
  Evidence for the pathway: by sequence model

Sub-pathway: coproporphyrinogen-III from 5-aminolevulinate
Step 2 of 4: Porphobilinogen deaminase, gene hemC (Tbd_2568), UniProt Q3SFT5, EC 2.5.1.61
  4 porphobilinogen + H2O = hydroxymethylbilane + 4 NH4(+) [RHEA:13185]
  Cofactors: dipyrromethane
  Evidence for the pathway: by sequence model
